Relations between molecules in a Homo sapiens pathway from PathBank.
The pairs below are inferred automatically from reactions and complexes. Any citations are for those, not for the pair itself.

- Each of ATP1A1, ATP1A2, ATP1A3, ATP1A4, ATP1B1, ATP1B2, ATP1B3 catalyses a step that precedes the step catalysed by SCN5A, SCNN1A, SCNN1B, SCNN1D, SCNN1G [PMID 1309946, 1325650, 2430951, 2477373, 2559024, 2838329 and 51 more]; SLC12A1 [PMID 2430951, 2477373, 2559024, 2838329, 7629105, 8640224 and 17 more]; SLC12A3 [PMID 2430951, 2477373, 2559024, 2838329, 8528245, 8670281 and 16 more]; SLC12A6 [PMID 2430951, 2477373, 2559024, 2838329, 8663127, 8798450 and 20 more]; SLC1A1 [PMID 2430951, 2477373, 2559024, 2838329, 7521911, 7791878 and 22 more]; SLC38A4 [PMID 1348489, 1376926, 7534987, 8833915, 8954799, 9159180 and 12 more]; SLC3A2 [PMID 1348489, 1376926, 2430951, 2477373, 2559024, 2838329 and 31 more]; SLC6A20 [PMID 2430951, 2477373, 2559024, 2838329, 8798450, 8833915 and 16 more]; SLC7A6 [PMID 2430951, 2477373, 2559024, 2838329, 8798450, 8833915 and 16 more]; SLC7A7 [PMID 2430951, 2477373, 2559024, 2838329, 8798450, 8833915 and 19 more]; SNTA1, SNTB1, SNTB2.
- CLCNKA catalyses a step that precedes the step catalysed by SLC12A1 [PMID 1315307, 1321750, 1379744, 1664410, 1849271, 2155780 and 51 more]; SLC12A3 [PMID 1315307, 1321750, 1379744, 1664410, 1849271, 2155780 and 51 more]; SLC6A20.
- CLIC2 catalyses a step that precedes the step catalysed by SLC12A1, SLC12A3, SLC6A20.
- FXYD2 catalyses a step that precedes the step catalysed by SCN5A, SCNN1A, SCNN1B, SCNN1D, SCNN1G [PMID 1309946, 1325650, 2430951, 2477373, 2559024, 2838329 and 51 more]; SLC12A1 [PMID 2430951, 2477373, 2559024, 2838329, 7629105, 8640224 and 11 more]; SLC12A3 [PMID 2430951, 2477373, 2559024, 2838329, 8528245, 8798450 and 11 more]; SLC12A6 [PMID 2430951, 2477373, 2559024, 2838329, 8663127, 8798450 and 13 more]; SLC1A1 [PMID 2430951, 2477373, 2559024, 2838329, 7521911, 7791878 and 18 more]; SLC38A4, SNTA1, SNTB1, SNTB2; SLC3A2, SLC7A7 [PMID 2430951, 2477373, 2559024, 2838329, 8798450, 8918259 and 13 more]; SLC6A20 [PMID 2430951, 2477373, 2559024, 2838329, 8798450, 8918259 and 9 more]; SLC7A6 [PMID 2430951, 2477373, 2559024, 2838329, 8798450, 8918259 and 9 more].
- HCN4 catalyses a step that precedes the step catalysed by SCN5A, SCNN1A, SCNN1B, SCNN1D, SCNN1G, SLC12A3, SLC12A6, SLC1A1, SLC38A4, SLC3A2, SLC6A20, SLC7A6, SLC7A7, SNTA1, SNTB1, SNTB2; SLC12A1 [PMID 7629105, 8640224, 9023774, 9230439, 9355073, 9452476 and 55 more].
- Each of SCN5A, SCNN1A, SCNN1B, SCNN1D, SCNN1G catalyses a step that precedes the step catalysed by ATP1A1, ATP1A2, ATP1A3, ATP1A4, ATP1B1, ATP1B2, ATP1B3, FXYD2 [PMID 1309946, 1325650, 2430951, 2477373, 2559024, 2838329 and 51 more]; HCN4.
- SLC12A1 catalyses a step that precedes the step catalysed by ATP1A1, ATP1A2, ATP1A3, ATP1A4, ATP1B1, ATP1B2, ATP1B3 [PMID 2430951, 2477373, 2559024, 2838329, 7629105, 8640224 and 15 more]; CLCNKA [PMID 1315307, 1321750, 1379744, 1664410, 1849271, 2155780 and 49 more]; CLIC2; FXYD2 [PMID 2430951, 2477373, 2559024, 2838329, 7629105, 8640224 and 9 more]; HCN4 [PMID 7629105, 8640224, 9023774, 9230439, 9452476, 9831708 and 53 more]; SLC12A6 [PMID 7629105, 8640224, 8663127, 10187864, 10347194, 10600773 and 7 more].
- SLC12A3 catalyses a step that precedes the step catalysed by ATP1A1, ATP1A2, ATP1A3, ATP1A4, ATP1B1, ATP1B2, ATP1B3 [PMID 2430951, 2477373, 2559024, 2838329, 8528245, 8670281 and 14 more]; CLCNKA [PMID 1315307, 1321750, 1379744, 1664410, 1849271, 2155780 and 49 more]; CLIC2, HCN4; FXYD2 [PMID 2430951, 2477373, 2559024, 2838329, 8528245, 8798450 and 9 more]; SLC12A6 [PMID 8528245, 8663127, 8670281, 8812482, 10187864, 10347194 and 7 more].
- SLC12A6 catalyses a step that precedes the step catalysed by ATP1A1, ATP1A2, ATP1A3, ATP1A4, ATP1B1, ATP1B2, ATP1B3 [PMID 2430951, 2477373, 2559024, 2838329, 8663127, 8798450 and 19 more]; FXYD2 [PMID 2430951, 2477373, 2559024, 2838329, 8663127, 8798450 and 12 more]; HCN4; SLC12A1 [PMID 7629105, 8640224, 8663127, 9355073, 9585600, 10187864 and 8 more]; SLC12A3 [PMID 8528245, 8663127, 8670281, 8812482, 10187864, 10347194 and 8 more]; SLC6A20 [PMID 8663127, 10187864, 10347194, 10600773, 12657561, 12739168 and 6 more].
- SLC1A1 catalyses a step that precedes the step catalysed by ATP1A1, ATP1A2, ATP1A3, ATP1A4, ATP1B1, ATP1B2, ATP1B3 [PMID 2430951, 2477373, 2559024, 2838329, 7521911, 7791878 and 19 more]; FXYD2 [PMID 2430951, 2477373, 2559024, 2838329, 7521911, 7791878 and 15 more]; HCN4.
- SLC38A4 catalyses a step that precedes the step catalysed by ATP1A1, ATP1A2, ATP1A3, ATP1A4, ATP1B1, ATP1B2, ATP1B3 [PMID 1348489, 1376926, 7534987, 8833915, 8954799, 9159180 and 12 more]; FXYD2, HCN4.
- SLC3A2 catalyses a step that precedes the step catalysed by ATP1A1, ATP1A2, ATP1A3, ATP1A4, ATP1B1, ATP1B2, ATP1B3 [PMID 1348489, 1376926, 2430951, 2477373, 2559024, 2838329 and 27 more]; FXYD2 [PMID 2430951, 2477373, 2559024, 2838329, 8798450, 8918259 and 9 more]; HCN4.
- SLC6A20 catalyses a step that precedes the step catalysed by ATP1A1, ATP1A2, ATP1A3, ATP1A4, ATP1B1, ATP1B2, ATP1B3 [PMID 2430951, 2477373, 2559024, 2838329, 8798450, 8833915 and 15 more]; CLCNKA, CLIC2, HCN4; FXYD2 [PMID 2430951, 2477373, 2559024, 2838329, 8798450, 8918259 and 8 more]; SLC12A6 [PMID 8663127, 10187864, 10347194, 10600773, 12657561, 12739168 and 6 more].
- SLC7A6 catalyses a step that precedes the step catalysed by ATP1A1, ATP1A2, ATP1A3, ATP1A4, ATP1B1, ATP1B2, ATP1B3 [PMID 2430951, 2477373, 2559024, 2838329, 8798450, 8833915 and 16 more]; FXYD2 [PMID 2430951, 2477373, 2559024, 2838329, 8798450, 8918259 and 9 more]; HCN4.
- SLC7A7 catalyses a step that precedes the step catalysed by ATP1A1, ATP1A2, ATP1A3, ATP1A4, ATP1B1, ATP1B2, ATP1B3 [PMID 2430951, 2477373, 2559024, 2838329, 8798450, 8833915 and 15 more]; FXYD2 [PMID 2430951, 2477373, 2559024, 2838329, 8798450, 8918259 and 9 more]; HCN4.
- Each of SNTA1, SNTB1, SNTB2 catalyses a step that precedes the step catalysed by ATP1A1, ATP1A2, ATP1A3, ATP1A4, ATP1B1, ATP1B2, ATP1B3, FXYD2, HCN4.
- Each of ATP1A1, ATP1A2, ATP1A3, ATP1A4, ATP1B1, ATP1B2, ATP1B3 controls transport of the chemical sodium(1+) [PMID 2430951, 2477373, 2559024, 2838329, 8798450, 8918259 and 7 more]; potassium(1+) [PMID 2430951, 2477373, 2559024, 2838329, 8798450, 8833915 and 10 more].
- CLCNKA controls transport of the chemical chloride [PMID 1315307, 1321750, 1379744, 1664410, 1849271, 2155780 and 47 more].
- CLIC2 controls transport of the chemical chloride.
- FXYD2 controls transport of the chemical potassium(1+), sodium(1+) [PMID 2430951, 2477373, 2559024, 2838329, 8798450, 8918259 and 7 more].
- HCN4 controls transport of the chemical sodium(1+); potassium(1+) [PMID 9023774, 9230439, 9452476, 9831708, 10025409, 10219239 and 51 more].
- Each of SCN5A, SCNN1A, SCNN1B, SCNN1D, SCNN1G controls transport of the chemical sodium(1+) [PMID 1309946, 1325650, 7720699, 8626462, 8987816, 9037075 and 38 more].
- SLC12A1 controls transport of the chemical chloride, potassium(1+) [PMID 7629105, 8640224, 10617769, 12657561, 12739168]; sodium(1+) [PMID 7629105, 8640224].
- SLC12A3 controls transport of the chemical chloride [PMID 8528245, 8670281, 8812482, 12739168]; sodium(1+) [PMID 8528245, 8812482].
- SLC12A6 controls transport of the chemical chloride, potassium(1+) [PMID 8663127, 10187864, 10347194, 10600773, 12106695, 12368912 and 3 more].
- SLC14A2 controls transport of the chemical urea [PMID 2490366, 7989337, 8063771, 8559252, 8647271, 8806637 and 14 more].
- SLC1A1 controls transport of the chemical L-alpha-amino acid; sodium(1+) [PMID 7521911, 7791878, 7859077, 7914198, 9108121, 11242046 and 2 more].
- SLC22A2 controls transport of the chemical N-[(1S,3R,4aR,9aS)-1-(hydroxymethyl)-3-[2-oxo-2-(2-pyridinylmethylamino)ethyl]-3,4,4a,9a-tetrahydro-1H-pyrano[3,4-b]benzofuran-6-yl]-2-cyclopropylacetamide, organic cation.
- SLC22A6 controls transport of the chemical organic anion.
- SLC38A4 controls transport of the chemical L-alpha-amino acid, sodium(1+).
- Each of SLC3A1, SLC7A9 controls transport of the chemical L-cysteine.
- SLC3A2 controls transport of the chemical L-alpha-amino acid, amino acid; sodium(1+) [PMID 9878049, 10903140].
- SLC4A1 controls transport of the chemical hydrogencarbonate [PMID 2594752, 3015590, 7506871, 7530501, 7683425, 7923606 and 11 more].
- SLC6A20 controls transport of the chemical chloride [PMID 15632147, 18195088, 18400692, 19184091, 19657969]; proline; sodium(1+) [PMID 15632147].
- Each of SLC7A5, SLC7A8 controls transport of the chemical amino acid.
- Each of SLC7A6, SLC7A7 controls transport of the chemical L-alpha-amino acid; sodium(1+) [PMID 9878049, 10903140].
- Each of SNTA1, SNTB1, SNTB2 controls transport of the chemical sodium(1+).
- Found in complexes with one another: ATP1A1, ATP1A2, ATP1A3, ATP1A4, ATP1B1, ATP1B2, ATP1B3, FXYD2 [PMID 14681455, 18075585, 19542013, 21228272, 25772291, 35803952 and 1 more].
- Found in complexes with one another: SLC3A2, SLC7A5 [PMID 9751058, 14681455, 30867591, 33758168].
- Found in complexes with one another: SLC3A2, SLC7A6 [PMID 10903140, 11311135, 14681455, 23940088, 36830670].
- Found in complexes with one another: SLC3A2, SLC7A7 [PMID 9878049, 11311135, 14681455, 23940088, 36830670].
- Found in complexes with one another: SLC3A2, SLC7A8 [PMID 11507094, 14681455, 33758168, 36310334].
- Found in complexes with one another: SCNN1A, SCNN1B, SCNN1D, SCNN1G [PMID 7499195, 12136275, 14681455, 15821171, 16423824, 21775436 and 1 more].
- Found in complexes with one another: SLC3A1, SLC7A9 [PMID 14681455, 32494597, 32817565].

Genes (36): ATP1A1, ATP1A2, ATP1A3, ATP1A4, ATP1B1, ATP1B2, ATP1B3, CLCNKA, CLIC2, FXYD2, HCN4, SCN5A, SCNN1A, SCNN1B, SCNN1D, SCNN1G, SLC12A1, SLC12A3, SLC12A6, SLC14A2, SLC1A1, SLC22A2, SLC22A6, SLC38A4, SLC3A1, SLC3A2, SLC4A1, SLC6A20, SLC7A5, SLC7A6, SLC7A7, SLC7A8, SLC7A9, SNTA1, SNTB1, SNTB2
Small molecules (12): L-alpha-amino acid; L-cysteine; N-[(1S,3R,4aR,9aS)-1-(hydroxymethyl)-3-[2-oxo-2-(2-pyridinylmethylamino)ethyl]-3,4,4a,9a-tetrahydro-1H-pyrano[3,4-b]benzofuran-6-yl]-2-cyclopropylacetamide; amino acid; chloride; hydrogencarbonate; organic anion; organic cation; potassium(1+); proline; sodium(1+); urea

Pathway: Triamterene Action Pathway